MNXR184600: geissoschizine dehydrogenase

Reaction: NADP(+) + Geissoschizine = NADPH
Not balanced or not checked.
Compounds:
- NADP(+) (MNXM5; chebi:58349), C21H25N7O17P3, charge -3, SMILES NC(=O)C1=CC=C[N+]([C@@H]2O[C@H](COP(=O)([O-])OP(=O)([O-])OC[C@H]3O[C@@H](N4C=NC5=C4N=CN=C5N)[C@H](OP(=O)([O-])[O-])[C@@H]3O)[C@@H](O)[C@H]2O)=C1
- Geissoschizine (MNXM733706; keggC:C02151), C21H24N2O3, charge 0, SMILES C/C=C1/CN2CCC3=C(NC4=CC=CC=C43)[C@@H]2C[C@@H]1C(C=O)C(=O)OC
- NADPH (MNXM738702; chebi:57783), C21H26N7O17P3, charge -4, SMILES NC(=O)C1=CN([C@@H]2O[C@H](COP(=O)([O-])OP(=O)([O-])OC[C@H]3O[C@@H](N4C=NC5=C4N=CN=C5N)[C@H](OP(=O)([O-])[O-])[C@@H]3O)[C@@H](O)[C@H]2O)C=CC1
EC numbers: 1.3.1.36 (geissoschizine dehydrogenase)

The same reaction in each source database:
- ModelSEED rxn42421: NADP + Geissoschizine = NADPH
